Small Hero with Great Powers: Vaccinia Virus E3 Protein and Evasion of the Type I IFN Response
Small Hero with Great Powers: Vaccinia Virus E3 Protein and Evasion of the Type I IFN Response. Mateusz Szczerba, et al. Biomedicines. 2022 Feb;10(2):235. PMC8869630, F1

Summary of type I IFN response induction by poxviruses and its inhibition by VACV E3 protein. During poxviral infection, transcription of the viral genome results in the production of dsRNA and Z-RNA. Furthermore, dsRNA is sensed by cytosolic sensors RIG-I/MDA5 and cGAS, which induce a signaling cascade leading to the production of proinflammatory cytokines and type I IFN. IFN is sensed by neighboring cells, where it induces the expression of ISGs, including OAS, PKR, and ZBP1. Activation of OAS and PKR by dsRNA leads to RNA degradation and inhibition of translation, respectively. Activation of ZBP1 by Z-RNA results in induction of cellular death pathway necroptosis. The VACV E3 protein binds to dsRNA and thereby inhibits its recognition by RIG-I/MDA5 and cGAS (red text and red lines). E3 also inhibits activation of OAS and PKR by binding to dsRNA, and inhibits activation of ZBP1 by binding to zRNA. Abbreviations used in this figure include: eIF2α: eukaryotic translation initiation factor 2 subunit alpha; IFN: interferon; IFNAR1/2: IFN alpha and beta receptor subunit 1/2; IκBα: NFκB inhibitor alpha; IKKα/β/ε: IκBα kinase alpha/beta/epsilon; IRF3/7/9: interferon regulatory factor 3/7/9; ISG: IFN-stimulated gene; ISRE: IFN-sensitive response element; JAK1: Janus kinase 1; MAVS: mitochondrial antiviral-signaling protein; MDA5: melanoma differentiation-associated protein 5; MLKL: mixed-lineage kinase-like; NEMO: NFκB essential modulator; NFκB: nuclear factor of kappa-light-chain-enhancer of activated B-cells; OAS: oligoadenylate synthetase; PKR: protein kinase dependent on RNA; RIG-I: retinoic acid-inducible gene I; RIPK3: receptor-interacting protein kinase 3; STAT1/2: signal transducer and activator of transcription 1/2; STING: stimulator of interferon genes; TRAF3/6: tumor necrosis factor receptor-associated factor 3/6; TBK1: TRAF family member-associated NFκB activator (TANK)-binding kinase 1; TYK2: tyrosine kinase 2; ZBP1: Z-DNA-binding protein 1.

Text mining of the figure suggests these Homo sapiens genes: CGAS, TBK1, TRAF6, MAVS, IRF3, IRF7, TRAF3, MLKL, RIPK3, ZBP1, TYK2, IFNAR1, IFNAR2, JAK1, STAT1, STAT2, RNASEL, IRF9
Text mining of the figure suggests these Mus musculus genes: Cgas, Tbk1, Traf6, Mavs, Irf3, Irf7, Traf3, Mlkl, Ripk3, Zbp1, Tyk2, Ifnar1, Ifnar2, Jak1, Stat1, Stat2, Rnasel, Irf9
